Pathway figure: IGF cascade
Paper: The role of IGF-pathway biomarkers in determining risks, screening, and prognosis in lung cancer. Alexander W. Pohlman, et al. Oncotarget. 2022;13:393-407. PMC8858079, F1
Automatic matches of the figure's words to Homo sapiens gene names (unchecked): IGF1R, IGF2R, IRS1, GRB2, BCL2, PDK1, MTOR, CCND1

Caption: Broad overview of the IGF pathway and its downstream effects on cell survival and proliferation. Briefly, binding of IGF-I to IGF-1R begins the cascade via two separate pathways via phosphorylation of IRS-1. The K-Ras/BRAF/MEK/MAPK pathway increases cell proliferation. The PI3-K/AKT pathway affects several downstream regulators that have varying effects within the cell. Stimulation of Bcl2 inhibits apoptosis; inhibition of FoxO diminishes DNA repair, glucose metabolism, and regulation of muscle atrophy; activation of mTOR promotes protein synthesis; and abrogation of GSK-3β increases Cyclin D1 levels, resulting in phase progression in the cell cycle [, –].
